Regulated operon: aroA
Species: Bacillus subtilis 168
Database: DBTBS 4.1

Genes
Genes Synonyms Direction Genome position Function COG ID
aroA aroG - 3045445..3046521 COG2876E

Operon evidence: Genome analysis
Reference: Lapidus A, et al. (1997), Genbank AF008220

Promoters

No Data

Terminator

Terminator sequence Absolute position Position from stop codon Free energy [kcal/mol] Downstream of
CAAAAGGCCGCGCCTGCGGCCTTTTTTTATGCTTTC
     >>>>>>    <<<<<<
3045414..3045429
16..31
-12.7
aroA
